Reaction: L-threose + H(+) + NADPH = D-threitol + NADP(+)
Mass and charge balanced.
Compounds:
- L-threose (MNXM1105092; chebi:21405), C4H8O4, charge 0, SMILES O=C[C@H](O)[C@@H](O)CO
- H(+) (MNXM1; mnx:PROTON), H, charge 1, SMILES [H+]
- NADPH (MNXM738702; chebi:57783), C21H26N7O17P3, charge -4, SMILES NC(=O)C1=CN([C@@H]2O[C@H](COP(=O)([O-])OP(=O)([O-])OC[C@H]3O[C@@H](N4C=NC5=C4N=CN=C5N)[C@H](OP(=O)([O-])[O-])[C@@H]3O)[C@@H](O)[C@H]2O)C=CC1
- D-threitol (MNXM1371603; chebi:48300), C4H10O4, charge 0, SMILES OC[C@@H](O)[C@H](O)CO
- NADP(+) (MNXM5; chebi:58349), C21H25N7O17P3, charge -3, SMILES NC(=O)C1=CC=C[N+]([C@@H]2O[C@H](COP(=O)([O-])OP(=O)([O-])OC[C@H]3O[C@@H](N4C=NC5=C4N=CN=C5N)[C@H](OP(=O)([O-])[O-])[C@@H]3O)[C@@H](O)[C@H]2O)=C1

The same reaction in each source database:
- SABIO-RK: H+ + NADPH + L-Threose = NADP+ + Threitol

Names: L-xylulose reductase
EC numbers: 1.1.1.10 (L-xylulose reductase)
Source identifiers: SABIO-RK 8037
MetaNetX MNXR133642
